Organism: Saccharomyces cerevisiae S288C
Location: Mitochondrion
General function: Amino acid transport and metabolism
Specific function: The glycine cleavage system (glycine decarboxylase complex) catalyzes the degradation of glycine. The H protein shuttles the methylamine group of glycine from the P protein to the T protein

## Gene Ontology
Component: protein complex; organelle; membrane-bounded organelle; intracellular membrane-bounded organelle; mitochondrion; glycine cleavage complex; macromolecular complex
Process: glycine decarboxylation via glycine cleavage system; serine family amino acid metabolic process; glycine metabolic process; glycine catabolic process; metabolic process; cellular metabolic process; cellular amino acid and derivative metabolic process; cellular amino acid metabolic process

## References
PMID 7731988, PMID 9020168, PMID 12748633, PMID 14562095, PMID 14562106, PMID 14576278, PMID 18407956

Protein: Glycine cleavage system H protein, mitochondrial (GCV3, YAL044C, UniProt P39726); also called Glycine decarboxylase complex subunit H